Pathway: menaquinone biosynthesis
Organism: Bacillus velezensis (strain DSM 23117 / BGSC 10A6 / LMG 26770 / FZB42) (Bacillus amyloliquefaciens subsp. plantarum)

Class: Quinol/quinone metabolism

Member: 2-succinyl-5-enolpyruvyl-6-hydroxy-3-cyclohexene-1-carboxylate synthase, gene menD (RBAM_027800), UniProt A7Z812, EC 2.2.1.9
  isochorismate + 2-oxoglutarate + H(+) = 5-enolpyruvoyl-6-hydroxy-2-succinyl-cyclohex-3-ene-1-carboxylate + CO2 [RHEA:25593]
  Cofactors: Mg(2+), Mn(2+), thiamine diphosphate
  Evidence for the pathway: by sequence model
Member: 2-succinylbenzoate--CoA ligase, gene menE (RBAM_027770), UniProt A7Z809, EC 6.2.1.26
  2-succinylbenzoate + ATP + CoA = 2-succinylbenzoyl-CoA + AMP + diphosphate [RHEA:17009]
  Function: Converts 2-succinylbenzoate (OSB) to 2-succinylbenzoyl-CoA (OSB-CoA).
  Evidence for the pathway: by sequence model

Sub-pathway: menaquinol from 1,4-dihydroxy-2-naphthoate
Step 2 of 2: Demethylmenaquinone methyltransferase, gene menG (RBAM_020910), UniProt A7Z627, EC 2.1.1.163
  a 2-demethylmenaquinol + S-adenosyl-L-methionine = a menaquinol + S-adenosyl-L-homocysteine + H(+) [RHEA:42640]
  Evidence for the pathway: by sequence model
